L-valine biosynthesis in Burkholderia lata (strain ATCC 17760 / DSM 23089 / LMG 22485 / NCIMB 9086 / R18194 / 383)

Class: Amino-acid biosynthesis

Sub-pathway: L-valine from pyruvate
Step 2 of 4: Ketol-acid reductoisomerase (NADP(+)), gene ilvC (Bcep18194_A5590), UniProt Q39ED2, EC 1.1.1.86
  (2R)-2,3-dihydroxy-3-methylbutanoate + NADP(+) = (2S)-2-acetolactate + NADPH + H(+) [RHEA:22068]
  (2R,3R)-2,3-dihydroxy-3-methylpentanoate + NADP(+) = (S)-2-ethyl-2-hydroxy-3-oxobutanoate + NADPH + H(+) [RHEA:13493]
  Cofactors: Mg(2+)
  Evidence for the pathway: by sequence model
Step 3 of 4: Dihydroxy-acid dehydratase 1, gene ilvD1 (Bcep18194_B1899), UniProt Q394V3, EC 4.2.1.9
  (2R)-2,3-dihydroxy-3-methylbutanoate => 3-methyl-2-oxobutanoate + H2O [RHEA:24809]
  (2R,3R)-2,3-dihydroxy-3-methylpentanoate => (S)-3-methyl-2-oxopentanoate + H2O [RHEA:27694]
  Cofactors: [2Fe-2S] cluster, Mg(2+)
  Function: Functions in the biosynthesis of branched-chain amino acids. Catalyzes the dehydration of (2R,3R)-2,3-dihydroxy-3-methylpentanoate (2,3-dihydroxy-3-methylvalerate) into 2-oxo-3-methylpentanoate (2-oxo-3-methylvalerate) and of (2R)-2,3-dihydroxy-3-methylbutanoate (2,3-dihydroxyisovalerate) into 2-oxo-3-methylbutanoate (2-oxoisovalerate), the penultimate precursor to L-isoleucine and L-valine, respectively.
  Evidence for the pathway: by sequence model
Step 3 of 4: Dihydroxy-acid dehydratase 2, gene ilvD2 (Bcep18194_A5793), UniProt Q39DS9, EC 4.2.1.9
  (2R)-2,3-dihydroxy-3-methylbutanoate => 3-methyl-2-oxobutanoate + H2O [RHEA:24809]
  (2R,3R)-2,3-dihydroxy-3-methylpentanoate => (S)-3-methyl-2-oxopentanoate + H2O [RHEA:27694]
  Cofactors: [2Fe-2S] cluster, Mg(2+)
  Evidence for the pathway: by sequence model
